Automatic matches of the figure's words to Homo sapiens gene names (unchecked): EIF2AK3, PRKN, ATF4, JUN

Caption: Interplay between ER stress, mitochondrial stress and parkin. ER stress can induce mitochondrial damage, such as alterations in mitochondrial morphology and bioenergetics. Conversely, mitochondrial stress can induce ER stress, reflected by the induction of the unfolded protein response (UPR). Parkin is transcriptionally upregulated in response to both mitochondrial and ER stress by ATF4, a transcription factor of the UPR. The stress-induced transcriptional upregulation of parkin is antagonized by c-Jun, which is activated by the JNK pathway. Increased expression of parkin under stress conditions protects cells from stress-induced cell death, explaining the high vulnerability of parkin-deficient cells to cellular stress
Paper: Parkin is transcriptionally regulated by ATF4: evidence for an interconnection between mitochondrial stress and ER stress. L Bouman, et al. Cell Death Differ. 2011 May;18(5):769-782. PMC3131924, Figure 9
Pathway figure: Interplay between ER stress, mitochondrial stress and parkin
